MNXR110815: trichloroethanol,NADPH:oxygen oxidoreductase (RH-hydroxylating or -epoxidizing)

Reaction: H(+) + 2,2,2-trichloroethanol + 2 O2 + 2 NADPH = trichloroacetate + 2 NADP(+) + 3 H2O
Mass and charge balanced.
Compounds:
- H(+) (MNXM1; mnx:PROTON), H, charge 1, SMILES [H+]
- 2,2,2-trichloroethanol (MNXM3152; chebi:28094), C2H3Cl3O, charge 0, SMILES OCC(Cl)(Cl)Cl
- O2 (MNXM735438; chebi:15379), O2, charge 0, SMILES O=O
- NADPH (MNXM738702; chebi:57783), C21H26N7O17P3, charge -4, SMILES NC(=O)C1=CN([C@@H]2O[C@H](COP(=O)([O-])OP(=O)([O-])OC[C@H]3O[C@@H](N4C=NC5=C4N=CN=C5N)[C@H](OP(=O)([O-])[O-])[C@@H]3O)[C@@H](O)[C@H]2O)C=CC1
- trichloroacetate (MNXM3108; chebi:27455), C2Cl3O2, charge -1, SMILES O=C([O-])C(Cl)(Cl)Cl
- NADP(+) (MNXM5; chebi:58349), C21H25N7O17P3, charge -3, SMILES NC(=O)C1=CC=C[N+]([C@@H]2O[C@H](COP(=O)([O-])OP(=O)([O-])OC[C@H]3O[C@@H](N4C=NC5=C4N=CN=C5N)[C@H](OP(=O)([O-])[O-])[C@@H]3O)[C@@H](O)[C@H]2O)=C1
- H2O (WATER; mnx:WATER), H2O, charge 0, SMILES [H]O[H]
EC numbers: 1.14.14.-

The same reaction in each source database:
- KEGG R07107 (trichloroethanol,NADPH:oxygen oxidoreductase (RH-hydroxylating or -epoxidizing)): Trichloroethanol + 2 NADPH + 2 Oxygen + 2 H+ <=> Trichloroacetate + 2 NADP+ + 3 H2O
- ModelSEED rxn39787 (Trichloroethanol, NADPH:oxygen oxidoreductase (RH-hydroxylating or -epoxidizing)): 2 NADPH + 2 O2 + H+ + Trichloroethanol = 3 H2O + 2 NADP + Trichloroacetate
- VMH HMR_7036: 2 O2 + h + 2 Nicotinamide adenine dinucleotide phosphate - reduced + Trichloroethanol => 3 Water + 2 Nicotinamide adenine dinucleotide phosphate + Trichloroacetic acid
